# ESCRT-II complex
Organism: Saccharomyces cerevisiae S288C
Complex Portal accession: CPX-1623
Also called: ESCRT II complex; ESCRT2 complex; Endosomal sorting complex required for transport-II complex.; ESCRT-2 complex
Assembly: Heterotetramer

The ESCRT machinery consists of ESCRT-0 (CPX-1622), -I (CPX-940), -II (this complex), -III (CPX-1624) and -IV (VPS4 complex, CPX-334) and is required for the downregulation of cell-surface receptors and for the final membrane scission step during endocytosis. ESCRT-II transiently associates with endosomes and facilitates recruitment of ESCRT-III components to membranes.

Properties: The core of ESCRT-II is a flat Y-shaped heterotetramer with one copy each of SNF8 and VPS36 forming the base of the Y and two copies of VPS25 forming the arms. VPS36 interacts with both phosphatidylinositol 3-phosphate, ubiquitin and the VPS28 subunit from ESCRT-I (CPX-940). VPS25 interacts with the VPS20 subunit (Q04272) of ECSRT-III (CPX-1624).

Gene Ontology: ESCRT II complex (GO:0000814); ubiquitin-dependent protein catabolic process via the multivesicular body sorting pathway (GO:0043162); ubiquitin binding (GO:0043130)

Components:
VPS25 (Vacuolar protein-sorting-associated protein 25, UniProt P47142), 2 copies
VPS36 (Vacuolar protein-sorting-associated protein 36, UniProt Q06696), 1 copy
SNF8 (Vacuolar-sorting protein SNF8, UniProt Q12483), 1 copy

PDB structures: 1u5t, 1W7P
Evidence: physical interaction evidence used in manual assertion (ECO:0000353); intact:EBI-1040027
References: PMID 17450176